RWDD3 (RWD domain containing 3)
Homo sapiens, CollecTRI2

Regulator class: candidate transcription cofactor
Content: signed links from curated resources and from text mining of abstracts (ExTRI2); counts in brackets are statements of an increase or a decrease

Activated targets (7):
- UBE2I (ubiquitin conjugating enzyme E2 I): ExTRI2; PMID 37925421
- PTTG1 (PTTG1 regulator of sister chromatid separation, securin): ExTRI2 (6 up, 0 down); PMID 29622689
- MMP2 (matrix metallopeptidase 2): ExTRI2; PMID 29977365
- MMP9 (matrix metallopeptidase 9): ExTRI2; PMID 29977365
- VEGFA (vascular endothelial growth factor A): ExTRI2 (4 up, 0 down); PMID 27506944, 22009797, 25500545
- PROX1 (prospero homeobox 1): ExTRI2; PMID 37925421
- HIF1A (hypoxia inducible factor 1 subunit alpha): ExTRI2 (2 up, 0 down); PMID 27506944, 22009797

Repressed targets (2):
- CXCL8 (C-X-C motif chemokine ligand 8): ExTRI2; PMID 27506944
- VHL (von Hippel-Lindau tumor suppressor): ExTRI2; PMID 25500545

Targets with no sign in the literature, given a positive sign by the database's default rules (2):
- NR3C1 (nuclear receptor subfamily 3 group C member 1): ExTRI2; PMID 35528020
- S100P (S100 calcium binding protein P): ExTRI2; PMID 23508108
